# CDIPT (CDP-diacylglycerol--inositol 3-phosphatidyltransferase, O14735), Homo sapiens

Lipid metabolism enzyme curated in SwissLipids (SLP:000000533). Curated reactions: 2.

1. a CDP-diacylglycerol + myo-inositol => H+ + 1,2-diacyl-sn-glycero-3-phospho-1D-myo-inositol + CMP(2-) (RHEA:11581)
2. a 1,2-diacyl-sn-glycero-3-phospho-(1D-myo-inositol) + CMP + H(+) => a CDP-1,2-diacyl-sn-glycerol + myo-inositol (RHEA:11582)